Pathway: L-lysine biosynthesis via DAP pathway
Organism: Gluconobacter oxydans (strain 621H) (Gluconobacter suboxydans)

Class: Amino-acid biosynthesis

Sub-pathway: (S)-tetrahydrodipicolinate from L-aspartate
Step 3 of 4: 4-hydroxy-tetrahydrodipicolinate synthase, gene dapA (GOX0061), UniProt Q5FUW9, EC 4.3.3.7
  L-aspartate 4-semialdehyde + pyruvate = (2S,4S)-4-hydroxy-2,3,4,5-tetrahydrodipicolinate + H2O + H(+) [RHEA:34171]
  Location: Cytoplasm
  Evidence for the pathway: by sequence model
Step 4 of 4: 4-hydroxy-tetrahydrodipicolinate reductase, gene dapB (GOX0864), UniProt Q5FSK8, EC 1.17.1.8
  (S)-2,3,4,5-tetrahydrodipicolinate + NAD(+) + H2O = (2S,4S)-4-hydroxy-2,3,4,5-tetrahydrodipicolinate + NADH + H(+) [RHEA:35323]
  (S)-2,3,4,5-tetrahydrodipicolinate + NADP(+) + H2O = (2S,4S)-4-hydroxy-2,3,4,5-tetrahydrodipicolinate + NADPH + H(+) [RHEA:35331]
  Location: Cytoplasm
  Evidence for the pathway: by sequence model

Sub-pathway: LL-2,6-diaminopimelate from (S)-tetrahydrodipicolinate (succinylase route)
Step 1 of 3: 2,3,4,5-tetrahydropyridine-2,6-dicarboxylate N-succinyltransferase, gene dapD (GOX1831), UniProt Q5FPX6, EC 2.3.1.117
  (S)-2,3,4,5-tetrahydrodipicolinate + succinyl-CoA + H2O = (S)-2-succinylamino-6-oxoheptanedioate + CoA [RHEA:17325]
  Location: Cytoplasm
  Evidence for the pathway: by sequence model
Step 3 of 3: Succinyl-diaminopimelate desuccinylase, gene dapE (GOX1832), UniProt Q5FPX5, EC 3.5.1.18
  N-succinyl-(2S,6S)-2,6-diaminopimelate + H2O = (2S,6S)-2,6-diaminopimelate + succinate [RHEA:22608]
  Cofactors: Zn(2+), Co(2+)
  Function: Catalyzes the hydrolysis of N-succinyl-L,L-diaminopimelic acid (SDAP), forming succinate and LL-2,6-diaminopimelate (DAP), an intermediate involved in the bacterial biosynthesis of lysine and meso-diaminopimelic acid, an essential component of bacterial cell walls.
  Evidence for the pathway: by sequence model

Sub-pathway: DL-2,6-diaminopimelate from LL-2,6-diaminopimelate
Step 1 of 1: Diaminopimelate epimerase, gene dapF (GOX1453), UniProt Q5FQZ4, EC 5.1.1.7
  (2S,6S)-2,6-diaminopimelate = meso-2,6-diaminopimelate [RHEA:15393]
  Location: Cytoplasm
  Function: Catalyzes the stereoinversion of LL-2,6-diaminopimelate (L,L-DAP) to meso-diaminopimelate (meso-DAP), a precursor of L-lysine and an essential component of the bacterial peptidoglycan.
  Evidence for the pathway: by sequence model
